A compound

Properties:
- Formula: ClO2
- Exact mass: 66.9587
- Mol weight: 67.45

The compound described above: Chlorine dioxide
KEGG compound C18368
Also called: Chlorine peroxide

Cross-references:
- CAS: 10049-04-4
- PubChem: 124489042
